Target: X-prolyl aminopeptidase 1
Class: enzyme
Family: M24: Methionyl aminopeptidase
Genes: human XPNPEP1; mouse Xpnpep1; rat Xpnpep1

Ligands:
- apstatin (inhibitor, inhibition; pIC50 4.7; human; PMID 10395480)